References for The Plastid Outer Envelope Porin of 37 kDa (OEP37) Family (TC 1.B.47)

Goetze, T.A., K. Philippar, I. Ilkavets, J. Soll, and R. Wagner. (2006). OEP37 is a new member of the chloroplast outer membrane ion channels. J. Biol. Chem. 281: 17989-17998.
Ulrich, T., L.E. Gross, M.S. Sommer, E. Schleiff, and D. Rapaport. (2012). Chloroplast β-barrel proteins are assembled into the mitochondrial outer membrane in a process that depends on the TOM and TOB complexes. J. Biol. Chem. 287: 27467-27479.